Claudin-18 expression under hyperoxia in neonatal lungs of bronchopulmonary dysplasia model rats
Claudin-18 expression under hyperoxia in neonatal lungs of bronchopulmonary dysplasia model rats. Jingye Zuo, et al. Front Pediatr. 2022;10:916716. PMC9589239, F1

Schematic demonstration of the current regulatory model. Expression of Claudin-18 is decreased in lung tissue of rat model of hyperoxia-induced BPD. Then the WNT classical pathway is inhibited. And the destruction ability of β-catenin degradation complex was increased. As a result, the accumulation of β-catenin in the cytoplasm is reduced and its entry into the nucleus is reduced. Activating WNT pathway promotes transdifferentiation of AECs, which leads to the interruption of alveolar and capillary development.
